5-phospho-alpha-D-ribose 1-diphosphate biosynthesis in Desulfotalea psychrophila (strain LSv54 / DSM 12343)

Class: Metabolic intermediate biosynthesis

Sub-pathway: 5-phospho-alpha-D-ribose 1-diphosphate from D-ribose 5-phosphate (route I)
Step 1 of 1: Ribose-phosphate pyrophosphokinase, gene prs (DP2734), UniProt Q6AJL7, EC 2.7.6.1
  D-ribose 5-phosphate + ATP = 5-phospho-alpha-D-ribose 1-diphosphate + AMP + H(+) [RHEA:15609]
  Cofactors: Mg(2+)
  Location: Cytoplasm
  Evidence for the pathway: by sequence model
